# CPC regulon

Organism: Arabidopsis thaliana
Source: ATRM (Arabidopsis Transcriptional Regulatory Map)

Activated targets (2):
- EGL3 (AT1G63650), basic helix-loop-helix (bHLH) DNA-binding superfamily protein: PMID 19014692
- GL3 (AT5G41315), basic helix-loop-helix (bHLH) DNA-binding superfamily protein: PMID 19014692, 19395683

Repressed targets (6):
- GL2 (AT1G79840), HD-ZIP IV family of homeobox-leucine zipper protein with lipid-binding START domain-containing protein: PMID 12403712, 12756173, 12356720, 18266916, 17644729, 16207757, 17027738, 15542499
- TTG2 (AT2G37260), WRKY family transcription factor family protein: PMID 17766401
- CPC (AT2G46410), Homeodomain-like superfamily protein: PMID 15342905, 16176989, 19395683, 11910008, 12468740, 16908503
- WER (AT5G14750), myb domain protein 66: PMID 15342905, 16176989, 19395683, 11910008, 12468740, 16908503
- MYB23 (AT5G40330), myb domain protein 23: PMID 19395683
- TRY (AT5G53200), Homeodomain-like superfamily protein: PMID 12356720, 15967776

Regulator gene: AT2G46410, Homeodomain-like superfamily protein
